SynGO synapse annotation of Rims2
GO-CAM causal activity model. Organism: Mus musculus.
Rationale: RIM1/RIM2 knockout neurons display a reduction in action potential-induced presynaptic calcium influx (Figure 5). RIM1 acts by regulating the presynaptic localization of voltage-gated calcium channels (Figure 8), mediated by its PDZ domain (Figure 7). Due to their high homology, RIM1 and RIM2 are assumed to be redundant for this process. 23/01/2017 Pim - effect on Ca influx show in Fig.5 - effect on VGCC localization shown in Fig.8 - effect on synaptic transmission shown in Fig.3 10/2/2017 Pim: Note: in Fig.8 the IMP of RIM1/RIM2 KO is rescued with overexpression of RIM1; the IMP is really at the level of both RIM1 and RIM2, the RIM1-rescue is merely a control that demostrated specificty of the observed effect.. Experimental description: We cultured neurons from newborn conditional double KO mice and infected these neurons with lentiviruses expressing EGFP-tagged active or inactive cre-recombinases.
Gene products: Rims2

Annotated activities:
1. structural constituent of presynaptic active zone, enabled by Rims2 [cell-based assay, confocal microscopy, knockout, patch-clamp recording: PMID 21241895]
   occurs in: hippocampal formation [PMID 21241895]